Possible Homo sapiens genes, matched automatically to the figure's text: ATF6, ELF2, TRAF2, ATF4

Caption: Signal transduction events that link ER stress to inflammation. Unfolded proteins in the ER cause release of IRE1, PERK, and ATF6. Once released, IRE1α binds TRAF2, activating signaling downstream kinases that activate NFκB and AP-1, causing expression of genes associated with inflammatory response. The intrinsic ribonuclease activity of IRE1α also results in production of XBP1, inducing production of inflammatory cytokines by enhancing TLR signaling and differentiation of B lymphocytes and dendritic cells. PERK activates its intrinsic kinase activity, causing phosphorylation of eIF2 and attenuation of translation of IκB, resulting in excess of NFκB moving to the nucleus and induces expression of genes involved in inflammatory pathways. Selective activation ATF4 by PERK induces production of inflammatory cytokines and regulates redox homeostasis. Activation of ATF6 also induces activation of NFκB. ATF6 can also induce production of XBP1 (not shown).
Paper: Inflammation, ER Stress, Autophagy and MCP-1/CCR2 Pathway. Pappachan E. Kolattukudy, et al. Circ Res. ;110(1):174-189. PMC3265021, Figure 2
Pathway figure: Signal transduction events that link ER stress to inflammation
